Ultroser G
Mus musculus, Comparative Toxicogenomics Database, MeSH C044609

Effects on cell and tissue processes:
- Mifepristone inhibits the reaction [Ultroser G affects regulation of cell population proliferation], in Embryo, Mammalian, Fibroblasts (PMID 2615355)
- Ultroser G affects regulation of cell population proliferation, in Embryo, Mammalian, Fibroblasts (PMID 2615355)
- Mifepristone inhibits the reaction [Ultroser G affects regulation of prostaglandin biosynthetic process], in Embryo, Mammalian, Fibroblasts (PMID 2615355)
- Ultroser G affects regulation of prostaglandin biosynthetic process, in Embryo, Mammalian, Fibroblasts (PMID 2615355)
